Organism: Escherichia coli K-12 MG1655
Source: ECMDB

Proteins
3-dehydroquinate dehydratase (aroD, b1693, P05194); 3-dehydroquinate synthase (aroB, b3389, P07639); Phospho-2-dehydro-3-deoxyheptonate aldolase, Phe-sensitive (aroG, b0754, P0AB91); Phospho-2-dehydro-3-deoxyheptonate aldolase, Trp-sensitive (aroH, b1704, P00887); Phospho-2-dehydro-3-deoxyheptonate aldolase, Tyr-sensitive (aroF, b2601, P00888); Quinate/shikimate dehydrogenase (ydiB, b1692, P0A6D5); Shikimate dehydrogenase (aroE, b3281, P15770); Shikimate transporter (shiA, b1981, P76350)

Metabolites
3-Dehydro-shikimate; 3-Dehydroquinate; 3-deoxy-D-arabino-heptulosonate-7-phosphate; D-Erythrose 4-phosphate; Hydrogen ion; NADP; NADPH; Phosphate; Phosphoenolpyruvic acid; Shikimic acid; Water

Reactions of these enzymes among the pathway's metabolites
1. D-Erythrose 4-phosphate + Water + Phosphoenolpyruvic acid => Phosphate + 3-deoxy-D-arabino-heptulosonate-7-phosphate; enzyme: Phospho-2-dehydro-3-deoxyheptonate aldolase, Phe-sensitive (aroG), Phospho-2-dehydro-3-deoxyheptonate aldolase, Trp-sensitive (aroH), Phospho-2-dehydro-3-deoxyheptonate aldolase, Tyr-sensitive (aroF)
2. 3-deoxy-D-arabino-heptulosonate-7-phosphate => Phosphate + 3-Dehydroquinate; enzyme: 3-dehydroquinate synthase (aroB)
3. 3-Dehydroquinate <=> 3-Dehydro-shikimate + Water (R03084; PMID 21988831); enzyme: 3-dehydroquinate dehydratase (aroD)

Pathway: Secondary Metabolites: Shikimate Pathway (PW000985)